paraoxon degradation

Organism: Mus musculus
Source: MouseCyc (gene list; steps from MetaCyc)

Identifier: PWY-5490
Pathway class: Aromatic Compound Degradation
Expected taxonomic range: Archaea; Bacteria
References: PMID 17021221, 8867149

Summary (from the reference record of this pathway):
General Background

Organophosphate pesticides such as parathion and methyl parathion have been used extensively as insecticides, fungicides, and herbicides. These compounds, being potent cholinesterase inhibitors (see EC 3.1.1.7 and 3.1.1.8 for cholinesterases), are extremely toxic to most animals including humans (in which LD50 is 5 to 10 mg/kg), and may cause death by inducing respiratory failure. Under aerobic conditions, parathion is activated by oxidative desulfuration to the oxygen analog paraoxon [Spencer80], which has a potent anticholinesterase effect and is more toxic than the parent chemical [PMID 8867149].

About This Pathway

The enzymes of the aryldialkylphosphatase family (EC 3.1.8.1) generally have broad substrate specificity, and are capable of accepting many different organophosphate substrates. For more information about this pathway, please see parathion degradation, as the same enzymes catalyze the degradation of paraoxon.

It should be mentioned that the Keasling lab has constructed a genetically engineered Pseudomonas putida strain that can fully mineralize paraoxon [PMID 17021221]. This organism contains the Sphingobium fuliginis opd gene encoding organophosphate acid anhydrase, the Pseudomonas sp. ENV2030 genes encoding the degradation of 4-nitrophenol (see 4-nitrophenol degradation I), the Delftia acidovorans pdeA gene encoding diethylphosphate phosphodiesterase, and a constitutively expressed phoA gene from Pseudomonas aeruginosa, encoding alkaline phosphatase.

Reactions in order:
1. paraoxon + H2O => diethylphosphate + 4-nitrophenol + 2 H+ (EC 3.1.8.1; RXN-8746)

Genes (1): Pon1
